Relations of Homo sapiens L1TD1 in Comparative Toxicogenomics Database, through Pathway Commons
This database curates links between chemicals and genes. Its gene-to-gene pairs are inferred by rule, often only because both genes are linked to the same chemical, so the cited papers may not show a direct effect.

L1TD1 has its expression controlled by FGF2 [PMID 37664457]; NOG [PMID 27188386]; TGFB1 [PMID 30165855]; TP53 [PMID 15016801].
L1TD1 is affected by 17beta-estradiol [PMID 30165855, 31614463]; 5-aza-2'-deoxycytidine [PMID 19421002]; 5-fluorouracil; all-trans-retinoic acid [PMID 21934132]; benzo[a]pyrene [PMID 27901495]; bisphenol A [PMID 37567409]; dorsomorphin [PMID 27188386]; entinostat [PMID 26272509, 27188386]; panobinostat [PMID 26272509]; paracetamol [PMID 26690555]; phenylmercury acetate [PMID 26272509, 27188386]; sodium arsenite [PMID 29319823]; trichostatin A [PMID 24935251, 26272509, 27188386]; valproic acid [PMID 23179753, 24383497, 25979313, 26272509, 27188386, 28001369]; vorinostat [PMID 26272509, 27188386].